FAR1, fatty acyl-CoA reductase 1 (Arabidopsis thaliana)

Lipid-related gene in the LIPID MAPS Proteome Database (LMP010218). Gene ID 832311. UniProt Q39152.

Synonyms: fatty acid reductase 1; MQJ16.4; MQJ16_4
Alternate names: fatty acyl-CoA reductase 1
EC Number: 1.2.1.n2
Catalytic Activity: Hexadecanal + CoA + NADP(+) = hexadecanoyl-CoA + NADPH.
Function: Catalyzes the reduction of fatty acyl-CoA to fatty alcohols. {ECO:0000269 PubMed:19062129}.
Similarity: Belongs to the fatty acyl-CoA reductase family. {ECO:0000305}.
KEGG pathways: Cutin, suberine and wax biosynthesis; Peroxisome
Reactome pathways: Plasmalogen biosynthesis
GO function: fatty-acyl-CoA reductase (alcohol-forming) activity (IDA); long-chain-fatty-acyl-CoA reductase activity (IDA)
GO process: lipid metabolic process (IEA); response to salt stress (IEP); response to wounding (IMP); suberin biosynthetic process (IMP)
GO component: chloroplast (IDA); plasma membrane (IDA)
Domains: Fatty acyl-CoA reductase; Male sterility, NAD-binding; NAD(P)-binding domain